Source: MetaCyc pathway diagram

Processes:
1. ser + ATP + a tRNAsec => an L-seryl-[tRNAsec] + AMP + diphosphate
   catalysed by: SerS
2. ATP + an L-seryl-[tRNAsec] <=> H+ + ADP + an O-phospho-L-seryl-[tRNASec]
   catalysed by: PstK; PSTK (needs or is activated by Mg2+) (inhibited by a tRNAsec)
3. selenide + ATP + H2O => selenophosphate + AMP + phosphate
   catalysed by: selenophosphate synthetase; SelD (needs or is activated by Mg2+, K+) (inhibited by AMP, Zn2+); SPS2
4. an O-phospho-L-seryl-[tRNASec] + selenophosphate + H2O => 2 phosphate + an L-selenocysteinyl-[tRNAsec]
   catalysed by: SLA; SpcS

Pathway name: L-selenocysteine biosynthesis II (archaea and eukaryotes)

Identifier: PWY-6281
